MNXR183583: reaction in the MetaNetX namespace

Reaction: a 2,3-dihydroxybenzoyl-L-cysteinyl-[L-cysteinyl-carrier protein] (MNXM743863) = a 2,3-dihydroxybenzoylthiazolinyl-[L-cysteinyl-carrier protein] (MNXM743867) + H2O (WATER)
Mass and charge balanced.
EC numbers: 3.13.1; 3.13.1.-

The same reaction in each source database:
- MetaCyc RXN-19496: a 2,3-dihydroxybenzoyl-L-cysteinyl-[L-cysteinyl-carrier protein] => a 2,3-dihydroxybenzoylthiazolinyl-[L-cysteinyl-carrier protein] + H2O
- ModelSEED rxn40629: DHB-cysteinyl-Cysteinyl-Carrier-Proteins = H2O + DHB-thiazolinyl-PCP
